Organism: Homo sapiens
Source: miRTarBase
Content: experimentally tested microRNA to target interactions; genes are those of the organism named

Repressed targets with strong evidence (3):
- MMP1 (matrix metallopeptidase 1): Luciferase reporter assay, qRT-PCR, Western blot (site CUCAAGA); PMID 26292968
- MAPRE1 (microtubule associated protein RP/EB family member 1): Luciferase reporter assay, Western blotting, qRT-PCR (site ucUUCUUAAAG.....UGCACUUUg); PMID 35198024
- SETD2 (SET domain containing 2, histone lysine methyltransferase): Luciferase reporter assay, qRT-PCR, Western blot; PMID 27398161

Weak evidence from HITS-CLIP, PMID 19536157 (11):
ACOX1, CDIPT, FAHD1, GOLGA2, KLRD1, MAPKAPK5, PEA15, RFXAP, YTHDC1, ZBED1, ZNF454

Weak evidence from HITS-CLIP, PMID 21572407 (2):
- ARHGAP42 (Rho GTPase activating protein 42)
- PCNX2 (pecanex 2)

Weak evidence from HITS-CLIP, PMID 22927820 (6):
- CCDC30 (coiled-coil domain containing 30)
- HAS2 (hyaluronan synthase 2)
- MTMR9 (myotubularin related protein 9)
- SLC35F6 (solute carrier family 35 member F6)
- ENTPD4 (ectonucleoside triphosphate diphosphohydrolase 4)
- STAC2 (SH3 and cysteine rich domain 2)

Weak evidence from HITS-CLIP, PMID 23313552 (118):
ABCG8 ABHD18 ACOT9 ANKS4B ASB16 ATP1B3 BCAS4 BHMT2 BKGD C14orf119 C1orf50 CAPZA2 CCDC125 CCDC198 CCL5 CD28 CEP104 CPS1 CPT1A CXorf38 DCTN5 DDI2 DNAJB13 DNAJB4 DNAL1
DRAXIN EIF2B2 ESR2 F2RL1 FAAP24 FKBP14 FOXRED2 GDF5-AS1 GEMIN8 GNB5 GPRIN3 GTF2H3 GTF2IRD2 GTF2IRD2B H2BC11 HOOK3 HS3ST1 IRAK4 ISCA2 KCND3 KCNK6 KLF10 KLHL27 LDHD LGSN
LINC00598 LRIF1 LRRD1 LY6G5B MAN2B2 MANEAL METTL8 MINK1 MSH3 MTRFR MYLK3 MYO1F MYPN NUDT3 NUGGC OCIAD1 ORAI2 PARD3 PDE4C PDHB PRXL2A PTGIS PURB QRFPR RABGAP1L
RBM41 RFK RNF115 RNF19B RNF34 RPL14 RTN2 SANBR SERINC1 SF3B3 SGTB SH3BP5 SLC1A5 SLC25A33 SLC35F5 SLC6A4 SLC7A11 STX4 SUGP1 SYNPO2L TENT4B THEM4 TLR7 TMOD3 TNIP3
TRAF3IP2 TRIOBP TSPAN6 UBE2V2 UBOX5 VPS53 WWC1 XTBD1 ZBTB25 ZMAT3 ZNF174 ZNF347 ZNF426 ZNF446 ZNF578 ZNF665 ZNF7 ZYG11A

Weak evidence from HITS-CLIP, PMID 23706177 (6):
- ABI2 (abl interactor 2)
- N4BP2L2 (NEDD4 binding protein 2 like 2)
- RAB42 (RAB42, member RAS oncogene family)
- RMND1 (required for meiotic nuclear division 1 homolog)
- WDR73 (WD repeat domain 73)
- ZNF785 (zinc finger protein 785)

Weak evidence from HITS-CLIP, PMID 23824327 (37):
- CDIN1 (CDAN1 interacting nuclease 1)
- TM4SF5 (transmembrane 4 L six family member 5)
- MFSD2A (MFSD2 lysolipid transporter A, lysophospholipid)
- ELOC (elongin C)
- FEM1A (fem-1 homolog A)
- SPIB (Spi-B transcription factor)
- ICA1L (islet cell autoantigen 1 like)
- KIAA0232 (KIAA0232)
- GRK3 (G protein-coupled receptor kinase 3)
- SRCAP (Snf2 related CREBBP activator protein)
- OSTM1 (osteoclastogenesis associated transmembrane protein 1)
- DEGS1 (delta 4-desaturase, sphingolipid 1)
- CBX5 (chromobox 5)
- LSM3 (LSM3 homolog, U6 small nuclear RNA and mRNA degradation associated)
- GATAD1 (GATA zinc finger domain containing 1)
- LIAS (lipoic acid synthetase)
- C15orf40 (chromosome 15 open reading frame 40)
- APOH (apolipoprotein H)
- BRI3BP (BRI3 binding protein)
- H2BC8 (H2B clustered histone 8)
- POLR3F (RNA polymerase III subunit F)
- PAK6 (p21 (RAC1) activated kinase 6)
- MELK (maternal embryonic leucine zipper kinase)
- POLM (DNA polymerase mu)
- HYCC2 (hyccin PI4KA lipid kinase complex subunit 2)
- DHODH (dihydroorotate dehydrogenase (quinone))
- GTF2H2C (GTF2H2 family member C)
- USP32 (ubiquitin specific peptidase 32)
- FAXC (failed axon connections homolog, metaxin like GST domain containing)
- HIP1 (huntingtin interacting protein 1)
- WDR53 (WD repeat domain 53)
- PNRC1 (proline rich nuclear receptor coactivator 1)
- RANGAP1 (Ran GTPase activating protein 1)
- SPCS1 (signal peptidase complex subunit 1)
- ATAT1 (alpha tubulin acetyltransferase 1)
- CYB5A (cytochrome b5 type A)
- CBX8 (chromobox 8)

Weak evidence from HITS-CLIP, PMID 24906430 (3):
MYH9, PIWIL2, PRKCB

Weak evidence from HITS-CLIP, PMID 27418678 (11):
DCPH1, OLAH, DNAAF10, FAM241A, MPPE1, C17orf75, ZNF786, LRRC58, MRPS10, SP2, SON

Weak evidence from PAR-CLIP, HITS-CLIP, PMID 21572407 (4):
- ULK1 (unc-51 like autophagy activating kinase 1)
- ACSL4 (acyl-CoA synthetase long chain family member 4)
- USP48 (ubiquitin specific peptidase 48)
- CERCAM (cerebral endothelial cell adhesion molecule)

Weak evidence from PAR-CLIP, PMID 20371350 (43):
AGMAT BICD2 C18orf32 CAV1 CCDC137 CCDC6 CCDC71L CEP43 CKAP2 CLIP4 COX6B1 CRK DCAF8 DSPP EFCAB14 EIF4A2 F2R GPR137B HAUS8 HMGB2 ITGB1 KCNB1 KDM6B LRP12 LRPAP1
MIMS1 NKIRAS1 OTUD4 PRRG4 RACGAP1 RBM12B RPL17-C18orf32 RPRD2 RRAS2 RUNX3 SCAMP2 SESN3 SNAP47 TSKU ZBTB37 ZBTB7A ZNF35 ZNF354B

Weak evidence from PAR-CLIP, PMID 21572407 (89):
ARHGAP12, ARSJ, ATXN1, CBX1, CFL2, CLIC4, CSDE1, DIS3L, DNAJC28, DYNC1LI2, DYRK2, EGLN3, EIF2S1, ENPP5, EPHA4, F2RL3, FAM89A, FCHO2, FEM1B, FICD, FJX1, FMNL2, FOXC1, FOXJ2, FOXJ3,
FRS2, GDF11, GLO1, GNPTAB, H2BC5, HOXD11, HSPA4L, ISOC1, KATNAL1, LEPROT, LUZP2, MASTL, MAVS, MCC, MECP2, MED17, MOSMO, MSMO1, PHAF1, PLRG1, PLS1, POLR3A, PPP6R3, PRKACB, PTPDC1,
PVR, RAB10, RAP2C, RB1, REEP3, RGMB, RHOC, RLIM, RORA, RPF2, RRN3, RUFY2, SAMD12, SAMD8, SCD, SH3GLB1, SIK1, SLC25A44, SLC25A46, SLC5A3, SMOC1, SOCS7, STK11IP, TCF7L2, TMEM100,
TMEM200C, TNFRSF21, TNKS2, TPRG1L, TRAPPC2, UBXN2A, WASL, WIPF2, XIAP, YWHAZ, ZBTB18, ZNF107, ZNF681, ZNF805

Weak evidence from PAR-CLIP, PMID 22012620 (45):
ABHD15, ADAT2, CAPRIN2, CLEC12B, DNAJB6, DPYSL2, EIF4H, ELAVL2, EXO5, FBXL7, FHDC1, HMBOX1, KCNJ8, KLF3, KMT2B, KMT5B, LIMA1, MTPAP, NME6, PRKAR1A, RNASEH1, RPS6KA5, SALL3, SERF1A, SERF1B,
SOD2, SPTLC2, TBL1XR1, TGFBR2, TIMM17A, TIPE1, TMEM131L, TMEM196, TNFRSF10B, TPK1, TXK, U2SURP, UNK, XIRP2, YOD1, ZMYM1, ZNF264, ZNF385A, ZNF532, ZNF93

Weak evidence from PAR-CLIP, PMID 22100165 (19):
A1CF, ATAD2, CADM2, CEP170, EMC1, ITGA2, LLPH, NPNT, NRIP3, PFKFB2, PRNP, SLCO5A1, SORCS2, SREK1IP1, TMEM9B, TP53INP1, TSR1, VPS50, WNK3

Weak evidence from PAR-CLIP, PMID 22291592 (2):
- MORC1 (MORC family CW-type zinc finger 1)
- FEM1C (fem-1 homolog C)

Weak evidence from PAR-CLIP, PMID 23446348 (105):
- ZNF514 (zinc finger protein 514)
- RAB11FIP1 (RAB11 family interacting protein 1)
- ZNF180 (zinc finger protein 180)
- SERF2 (small EDRK-rich factor 2)
- KIF23 (kinesin family member 23)
- CYCS (cytochrome c, somatic)
- RRAGD (Ras related GTP binding D)
- NIBAN1 (niban apoptosis regulator 1)
- GRK7 (G protein-coupled receptor kinase 7)
- EPS15L1 (epidermal growth factor receptor pathway substrate 15 like 1)
- CENPQ (centromere protein Q)
- ZNF780A (zinc finger protein 780A)
- WEE1 (WEE1 G2 checkpoint kinase)
- SMAD4 (SMAD family member 4)
- TMEM38A (transmembrane protein 38A)
- KLHL36 (kelch like family member 36)
- PFKP (phosphofructokinase, platelet)
- FZD9 (frizzled class receptor 9)
- HNRNPR (heterogeneous nuclear ribonucleoprotein R)
- BNIP2 (BCL2 interacting protein 2)
- KCNMB1 (potassium calcium-activated channel subfamily M regulatory beta subunit 1)
- PKNOX1 (PBX/knotted 1 homeobox 1)
- CRCP (CGRP receptor component)
- TNRC6B (trinucleotide repeat containing adaptor 6B)
- LZIC (leucine zipper and CTNNBIP1 domain containing)
- REST (RE1 silencing transcription factor)
- PDPK1 (3-phosphoinositide dependent protein kinase 1)
- ELK4 (ETS transcription factor ELK4)
- SEPTIN2 (septin 2)
- TTC9 (tetratricopeptide repeat domain 9)
- TMEM242 (transmembrane protein 242)
- SRSF2 (serine and arginine rich splicing factor 2)
- WSB1 (WD repeat and SOCS box containing 1)
- NR2C2 (nuclear receptor subfamily 2 group C member 2)
- FNBP1L (formin binding protein 1 like)
- SOCS5 (suppressor of cytokine signaling 5)
- RESF1 (retroelement silencing factor 1)
- MAPK1 (mitogen-activated protein kinase 1)
- CEP72 (centrosomal protein 72)
- POLR1B (RNA polymerase I subunit B)
- COX19 (cytochrome c oxidase assembly factor COX19)
- HYPK (huntingtin interacting protein K)
- YIPF4 (Yip1 domain family member 4)
- PPP1R14C (protein phosphatase 1 regulatory inhibitor subunit 14C)
- TMEM134 (transmembrane protein 134)
- ANKRD52 (ankyrin repeat domain 52)
- CRISPLD2 (cysteine rich secretory protein LCCL domain containing 2)
- QKI (QKI, KH domain containing RNA binding)
- CREB1 (cAMP responsive element binding protein 1)
- MARCHF6 (membrane associated ring-CH-type finger 6)
- PHTF2 (putative homeodomain transcription factor 2)
- MORF4L1 (mortality factor 4 like 1)
- MED16 (mediator complex subunit 16)
- CAVIN1 (caveolae associated protein 1)
- ZNF12 (zinc finger protein 12)
- PCLAF (PCNA clamp associated factor)
- NUFIP2 (nuclear FMR1 interacting protein 2)
- AGO3 (argonaute RISC catalytic component 3)
- DNAJC10 (DnaJ heat shock protein family (Hsp40) member C10)
- NABP1 (nucleic acid binding protein 1)
- QSOX1 (quiescin sulfhydryl oxidase 1)
- DCTN6 (dynactin subunit 6)
- GPR155 (G protein-coupled receptor 155)
- NR2F6 (nuclear receptor subfamily 2 group F member 6)
- NACC2 (NACC family member 2)
- SP4 (Sp4 transcription factor)
- CEP97 (centrosomal protein 97)
- NEK8 (NIMA related kinase 8)
- NARS1 (asparaginyl-tRNA synthetase 1)
- ZNF417 (zinc finger protein 417)
- C9orf40 (chromosome 9 open reading frame 40)
- ACTR2 (actin related protein 2)
- EFCAB11 (EF-hand calcium binding domain 11)
- BMP8B (bone morphogenetic protein 8b)
- GABPB1 (GA binding protein transcription factor subunit beta 1)
- RAN (RAN, member RAS oncogene family)
- BTG3 (BTG anti-proliferation factor 3)
- SLC28A1 (solute carrier family 28 member 1)
- MIXL1 (Mix paired-like homeobox)
- MED18 (mediator complex subunit 18)
- DENND11 (DENN domain containing 11)
- NIPA1 (NIPA magnesium transporter 1)
- CNKSR3 (CNKSR family member 3)
- ZC3H12C (zinc finger CCCH-type containing 12C)
- ZNFX1 (zinc finger NFX1-type containing 1)
- ZNF202 (zinc finger protein 202)
- RBM20 (RNA binding motif protein 20)
- MDM2 (MDM2 proto-oncogene)
- MFN1 (mitofusin 1)
- DNTTIP2 (deoxynucleotidyltransferase terminal interacting protein 2)
- NAGK (N-acetylglucosamine kinase)
- KCNA7 (potassium voltage-gated channel subfamily A member 7)
- FOXK1 (forkhead box K1)
- PRIM1 (DNA primase subunit 1)
- BCL2L2 (BCL2 like 2)
- PCBP2 (poly(rC) binding protein 2)
- MFSD8 (major facilitator superfamily domain containing 8)
- FOXK2 (forkhead box K2)
- ACVR1B (activin A receptor type 1B)
- FXYD5 (FXYD domain containing ion transport regulator 5)
- KIF6 (kinesin family member 6)
- HMGB1 (high mobility group box 1)
- BTF3L4 (basic transcription factor 3 like 4)
- ZNF682 (zinc finger protein 682)
- GINS4 (GINS complex subunit 4)

Weak evidence from PAR-CLIP, PMID 23592263 (98):
WAC, LDLR, RAB5B, PTGFRN, PDGFB, TSG101, ZFYVE26, BCL2L11, ATXN7L3B, ZBTB5, NRBP1, F3, NFAT5, LASP1, ARID4B, M6PR, ZNF652, TFAM, KLF6, BMP2, ZNF70, SLC30A1, UGCG, LPAR2, BBX,
MIDN, RRM2, KIAA0513, AKR7A2, BSCL2, GNS, B2M, ANKRD50, TRIP10, PITPNA, MYO1D, ICMT, POFUT3, LAPTM4A, CNOT6L, TMEM64, PRICKLE4, SOX4, BZW1, MYLIP, ERGIC2, DUSP2, SEMA7A, MAP3K2, NETO2,
COIL, TPM4, FHIP2A, GPR157, CAPN15, KLHL28, KPNA2, CABLES1, CNOT4, ZDHHC20, CHSY1, ZBTB33, ANKH, RAB22A, SHOC2, PDRG1, PXK, SGMS1, AKAP11, SMIM13, SLC22A23, MLLT1, SPRED1, NFIB, NPAT,
NIN, ZFYVE21, GID4, ATL3, SLC30A7, ADAR, CCND1, BTG2, ARHGAP1, HBP1, KRT10, CSNK1A1, PTP4A1, HSPA8, FBXL5, ZFYVE9, TAX1BP1, RPS27A, MKNK2, FOXQ1, ANKRD33B, HMGB3, SGPL1

Weak evidence from PAR-CLIP, PMID 24398324 (18):
SKIL KIAA1191 ACER2 MAP7 TRIM37 EMSY DNAJB9 SUCO TXNIP GATA6 LAMTOR1 TMEM127 C3orf38 GIGYF1 ZBTB4 MAPRE3 PPP1R15B PTPN4

Weak evidence from PAR-CLIP, PMID 26701625 (10):
- DCBLD2 (discoidin, CUB and LCCL domain containing 2)
- EREG (epiregulin)
- GPR183 (G protein-coupled receptor 183)
- MICOS10-NBL1 (MICOS10-NBL1 readthrough)
- NBL1 (NBL1, DAN family BMP antagonist)
- PKMYT1 (protein kinase, membrane associated tyrosine/threonine 1)
- PLEKHM1 (pleckstrin homology and RUN domain containing M1)
- RAB3IP (RAB3A interacting protein)
- SYNJ2BP (synaptojanin 2 binding protein)
- UBC (ubiquitin C)

Weak evidence from PAR-CLIP, PMID 27292025 (11):
- LIMK1 (LIM domain kinase 1)
- SESN1 (sestrin 1)
- DPP9 (dipeptidyl peptidase 9)
- NR3C1 (nuclear receptor subfamily 3 group C member 1)
- SLC12A6 (solute carrier family 12 member 6)
- TRIM65 (tripartite motif containing 65)
- ISY1 (ISY1 spliceosome associated protein)
- PMAIP1 (phorbol-12-myristate-13-acetate-induced protein 1)
- KPNA6 (karyopherin subunit alpha 6)
- ATP6V0E1 (ATPase H+ transporting V0 subunit e1)
- DSTYK (dual serine/threonine and tyrosine protein kinase)

microRNA: hsa-miR-526b-3p
